A KEGG ortholog group

[Functional classification]
  KEGG Orthology (KO) > Brite Hierarchies > Protein families: genetic information processing > Messenger RNA biogenesis
  Messenger RNA biogenesis > Eukaryotic type > mRNA surveillance and transport factors > mRNA cycle factors > Stress granule specific factors

This ortholog is la-related protein 4.
KEGG ortholog K18763
Symbol: LARP4

[Genes in model organisms]
  Homo sapiens (human): LARP4, LARP4B
  Mus musculus (house mouse): Larp4, Larp4b
  Drosophila melanogaster (fruit fly): Larp4B
  Caenorhabditis elegans (nematode): larp-5
  Rattus norvegicus (rat): Larp4, Larp4b
  Danio rerio (zebrafish): larp4aa, larp4b, larp4ab

[References]
  Schaffler K et al. A stimulatory role for the La-related protein 4B in translation. RNA 16:1488-99 (2010) PMID:20573744
  Yang R et al. La-related protein 4 binds poly(A), interacts with the poly(A)-binding protein MLLE domain via a variant PAM2w motif, and can promote mRNA stability. Mol Cell Biol 31:542-56 (2011) PMID:21098120
